mycbp2 (ZFIN:ZDB-GENE-030616-132)
GO-CAM causal activity model. Organism: Danio rerio.

Annotated activities:
- mycbp2 acts causally upstream of or within habenula development [PMID 18060805]
- mycbp2 acts causally upstream of or within retinal ganglion cell axon guidance [PMID 9007260]
- mycbp2 acts causally upstream of or within axon choice point recognition [PMID 18060805]
- mycbp2 acts causally upstream of or within axon guidance [PMID 15590740]
- mycbp2 acts causally upstream of or within pteridine metabolic process [PMID 15617681]
- mycbp2 acts causally upstream of or within developmental pigmentation [PMID 9007256, PMID 9007257]
- mycbp2 has protein binding [PMID 20143133]
- mycbp2 has ubiquitin-protein transferase activity [PMID 15590740]
Other statements:
- mycbp2 (located in cytoplasm) [PMID 18060805]